ARG1
Type: protein
Organism: Homo sapiens
Identifier: P05089
Protein name: Arginase-1

Curated causal relations that act on it:
1. L-arginine (chemical) up-regulates ARG1 (indirect).
  Evidence (PMID 25386178; macrophage, skeletal muscle): In mammalian cells, arginine can be catabolized by four classes of enzymes (Figure (Figure1):1): NOS, arginase, arginine decarboxylase (ADC), and arginine:glycine amidinotransferase (AGAT)
2. STAT6 (Signal transducer and activator of transcription 6) up-regulates ARG1 (indirect).
  Evidence (PMID 25386178; macrophage, skeletal muscle): Cytokines like IL-4 or IL-13 lead to STAT6 phosphorylation with consecutive arginase expression and varying further aspects of M2 polarization (mannose receptor, Ym1, Fizz1)
3. AR (Androgen receptor) increases the expression of ARG1 by transcriptional regulation (indirect).
  Evidence (PMID 20711410; Homo sapiens, LNCaP cell): The regulation of arginase expression following androgen stimulation was dependent on the androgen receptor (AR), as a siRNA treatment targeting the AR inhibited both ARG1 and ARG2 overexpression.